Regulon: PhhR regulon
Organism: Pseudomonas mendocina ymp
Source: RegPrecise 3
Regulator type: Transcription factor
Regulation mode: activator (repressor)
Size: 9 genes in 3 operons
Method: comparative genomics reconstruction; positions are relative to the first gene's start codon
Biological process: Aromatic amino acid metabolism
Effector: Tyrosine; Phenylalanine
Regulator family: TyrR
Regulator locus tag: Pmen_3111
Regulog: PhhR - Pseudomonadaceae

Regulated operons:
- hpd-hmgA-hmgC-hmgB-COG0733. Sites: CTGGCAAGAAAACCTTACGC at -195 (score 4.7); CTGTAAGAAAAACTTGCCAA at -144 (score 4.9). Genes: hpd (Pmen_1696): 4-hydroxyphenylpyruvate dioxygenase (EC 1.13.11.27); hmgA (Pmen_1697): Homogentisate 1,2-dioxygenase (EC 1.13.11.5); hmgC (Pmen_1698): Fumarylacetoacetase (EC 3.7.1.2); hmgB (Pmen_1699): Maleylacetoacetate isomerase (EC 5.2.1.2); COG0733 (Pmen_1700): Predicted 4-Hydroxyphenylpyruvate transporter, SNF family.
- phhR. Site: CTGTCACATATTCTTGACGG at -80 (score 5.2). Genes: phhR (Pmen_3111): Phenylalanine degradation transcriptional activator, TyrR family.
- phhA-phhB-phhC. Site: CCGTCAAGAATATGTGACAG at -193 (score 5.2). Genes: phhA (Pmen_3112): Phenylalanine-4-hydroxylase (EC 1.14.16.1); phhB (Pmen_3113): Pterin-4-alpha-carbinolamine dehydratase (EC 4.2.1.96); phhC (Pmen_3114): Aromatic-amino-acid aminotransferase (EC 2.6.1.57).
